Protein: SLC9A5 (solute carrier family 9 member A5)
Species: Homo sapiens
Database: PhosphoSitePlus regulatory sites
Protein type: Membrane protein, integral; Membrane protein, multi-pass; Transporter; Transporter, SLC family
UniProt: Q14940

Modified sites with a known effect (7):
- S575 phosphorylation: VTNLLREsGSGACLD | function: activity, induced; intracellular localization | note: accumulation at the cell surface to regulate cytoplasmic pH; metabolic stress-induced activation | PMID 24936055
- S577 phosphorylation: NLLRESGsGACLDLQ | function: activity, induced | note: metabolic stress-induced activation | PMID 24936055
- S702 phosphorylation: AVILTVEsEEEEEES | function: molecular association, regulation; activity, inhibited | process: endocytosis, induced | protein binding: ARRB1 (induced) | PMID 21296876
- S709 phosphorylation: SEEEEEEsDSSETEK | function: molecular association, regulation; activity, inhibited | process: endocytosis, induced | protein binding: ARRB1 (induced) | PMID 21296876
- S711 phosphorylation: EEEEESDsSETEKED | function: molecular association, regulation; activity, inhibited | process: endocytosis, induced | protein binding: ARRB1 (induced) | PMID 21296876
- S712 phosphorylation: EEEESDSsETEKEDD | function: molecular association, regulation; activity, inhibited | process: endocytosis, induced | protein binding: ARRB1 (induced) | PMID 21296876
- T714 phosphorylation: EESDSSEtEKEDDEG | function: molecular association, regulation; activity, inhibited | process: endocytosis, induced | protein binding: ARRB1 (induced) | PMID 21296876
